Pathway: 1-deoxy-D-xylulose 5-phosphate biosynthesis
Organism: Vibrio vulnificus (strain YJ016)

Class: Metabolic intermediate biosynthesis

Sub-pathway: 1-deoxy-D-xylulose 5-phosphate from D-glyceraldehyde 3-phosphate and pyruvate
Step 1 of 1: 1-deoxy-D-xylulose-5-phosphate synthase, gene dxs (VV0868), UniProt Q7MN49, EC 2.2.1.7
  D-glyceraldehyde 3-phosphate + pyruvate + H(+) = 1-deoxy-D-xylulose 5-phosphate + CO2 [RHEA:12605]
  Cofactors: Mg(2+), thiamine diphosphate
  Function: Catalyzes the acyloin condensation reaction between C atoms 2 and 3 of pyruvate and glyceraldehyde 3-phosphate to yield 1-deoxy-D-xylulose-5-phosphate (DXP).
  Evidence for the pathway: by sequence model
